Regulator: 2'-deoxyinosine
Type: small molecule
Organism: Homo sapiens
Identifier: CHEBI:28997

Targets:
1. 2'-deoxyinosine (small molecule) up-regulates the quantity of 2'-deoxyinosine 5'-phosphate(2-) (small molecule) as its precursor. PMID 17073823